# DAD1
Organism: Homo sapiens
Identifier: P61803
Protein name: Dolichyl-diphosphooligosaccharide--protein glycosyltransferase subunit DAD1

Regulation collected from pathway and interaction resources:
1. FOXP3 (Forkhead box protein P3) regulates transcription of DAD1 [HTRIdb; PMID 20554955]
2. STAT6 (Signal transducer and activator of transcription 6) regulates transcription of DAD1 [PAZAR; PMID 21828071]
3. Transcription factors without a cited paper, each regulates transcription of DAD1: ETS1 [PAZAR, RegNetwork, TRED, DoRothEA confidence A]
4. hsa-let-7a targets the mRNA of DAD1 [miRecords; PMID 19939273]
5. hsa-let-7d targets the mRNA of DAD1 [miRecords; PMID 19939273]
6. hsa-let-7e-5p targets the mRNA of DAD1 [miRecords; PMID 19939273]
7. hsa-let-7g targets the mRNA of DAD1 [miRecords; PMID 19939273]
8. hsa-let-7i targets the mRNA of DAD1 [miRecords; PMID 19939273]
9. Binding partners, no direction known: MCL1 [HPRD, Lit-BM-17; PMID 10965038]

Intercellular roles and location: intracellular, transmembrane